DUMP biosynthesis in Dinoroseobacter shibae (strain DSM 16493 / NCIMB 14021 / DFL 12)

Class: Pyrimidine metabolism

Sub-pathway: dUMP from dCTP (dUTP route)
Step 2 of 2: Deoxyuridine 5'-triphosphate nucleotidohydrolase, gene dut (Dshi_2975), UniProt A8LKC5, EC 3.6.1.23
  dUTP + H2O = dUMP + diphosphate + H(+) [RHEA:10248]
  Cofactors: Mg(2+)
  Function: This enzyme is involved in nucleotide metabolism: it produces dUMP, the immediate precursor of thymidine nucleotides and it decreases the intracellular concentration of dUTP so that uracil cannot be incorporated into DNA.
  Evidence for the pathway: by sequence model
